Nr1d1 (nuclear receptor subfamily 1, group D, member 1)
Mus musculus, TRRUST v2

Content: regulatory links found by sentence-based text mining and checked by hand

Repressed targets (1):
- Bmal1 (basic helix-loop-helix ARNT like 1): PMID 18946026, 24030830, 12150932, 20070857

Targets, direction not stated (3):
- Gja1 (gap junction protein, alpha 1): PMID 23201262
- Nr0b2 (nuclear receptor subfamily 0, group B, member 2): PMID 18565334
- Nfil3 (nuclear factor, interleukin 3, regulated): PMID 18565334
